Modules in biosynthetic pathway of FR901464
Combinatorial Biosynthesis of Polyketides – A Perspective. Fong T. Wong, et al. Curr Opin Chem Biol. ;16(1-2):117-123. PMC3328608, F2

Modules in biosynthetic pathway of FR901464. FR901464 synthase is encoded by 20 ORFs spanning 93 kb. 3 ORFs encoding accessory tailoring proteins are not shown here []. The growing polyketide chain is shown attached to individual ACP domains. Acronyms in lower case refer to non-functional domains. The trans-acting AT acts on eight modules, modules 1 and 3-9. KS: ketosynthase, AT: acyltransferase, DH: dehydratase, ER: enoyl reductase, KR: ketoredutase, ACP: acyl carrier protein. GAT: glyceryl transferase/phosphatase, ECH: enoyl-CoA reductase OX: FAD-dependent monooxygenase, MT: methyltransferase, PCP: peptidyl carrier protein, C: condensation, A: adenylation.
